Putative synergistic effects of MGO and aSyn in the midbrain
Glycation modulates glutamatergic signaling and exacerbates Parkinson’s disease-like phenotypes. Ana Chegão, et al. NPJ Parkinsons Dis. 2022;8:51. PMC9038780, F10

a The schematic depicts the MGO-altered glutamatergic proteins in the midbrain of Thy1-aSyn mice. In contrast to control, vehicle-injected mice (left), MGO-injected mice (right) display signs of altered dopaminergic and glutamatergic signaling. Proteomics data suggest a probable increase of glutamate production (glutaminase) and packaging in glutamatergic vesicles (VGLUT), the release of glutamate to the synaptic cleft and astrocytic reuptake (EAAT1) or entry to the postsynaptic neuron via AMPA or NMDA receptors. The increase in these receptors may occur at the synapse or extrasynaptically, inducing excessive calcium entry to the cell. An increase of both CAMK2A and CAMK2B is also observed, supporting the hypothesis of enhanced glutamatergic signaling. A strong imbalance in the postsynaptic levels of calcium can occur and contribute to excitotoxicity. b Proteomics data also suggest alterations in several components of the electron transport chain in the oxidative phosphorylation pathway. Are detected upon aSyn overexpression (Veh-Thy1-aSyn vs Veh-WT mice), after MGO injection (Veh-WT vs MGO-WT) or in MGO-injected Thy1-aSyn (vs Veh-Thy1-aSyn), suggesting that MGO and aSyn trigger the dysfunction of this common pathway. In fact, some of these targets are glycated in MGO-injected Thy1-aSyn mice. c The glycated proteome also impacts on proteostasis components such as the proteasome, autophagy-lysosome pathway, and heat-shock proteins response. d MGO further increases aSyn S129 phosphorylation and aSyn insolubility, typical hallmarks of aSyn pathology.

Candidate Homo sapiens genes, from OCR of the figure and alias matching: CAMK2A, CAMK2B, IMPACT
Candidate Mus musculus genes, from OCR of the figure and alias matching: Il1, Camk2a, Camk2b, Impact
